MNXR170178: reaction in the MetaNetX namespace

Reaction: apo-[BtrI ACP] (MNXM1090717) + CoA (MNXM727276) = holo-[BtrI ACP] (MNXM1090718) + adenosine 3',5'-bisphosphate (MNXM1103458)
Not balanced or not checked.
Compounds:
- apo-[BtrI ACP] (MNXM1090717; rheaG:13740)
- CoA (MNXM727276; chebi:57287), C21H32N7O16P3S, charge -4, SMILES CC(C)(COP(=O)([O-])OP(=O)([O-])OC[C@H]1O[C@@H](N2C=NC3=C2N=CN=C3N)[C@H](O)[C@@H]1OP(=O)([O-])[O-])[C@@H](O)C(=O)NCCC(=O)NCCS
- holo-[BtrI ACP] (MNXM1090718; rheaG:13741)
- adenosine 3',5'-bisphosphate (MNXM1103458; chebi:58343), C10H11N5O10P2, charge -4, SMILES NC1=NC=NC2=C1N=CN2[C@@H]1O[C@H](COP(=O)([O-])[O-])[C@@H](OP(=O)([O-])[O-])[C@H]1O

The same reaction in each source database:
- Rhea 53968: apo-[BtrI ACP] + CoA = holo-[BtrI ACP] + adenosine 3',5'-bisphosphate + H(+)
